Pathway: thiamine diphosphate biosynthesis
Organism: Lactobacillus johnsonii (strain CNCM I-12250 / La1 / NCC 533)

Class: Cofactor biosynthesis

Member: Probable tRNA sulfurtransferase, gene thiI (LJ_0954), UniProt Q74K02, EC 2.8.1.4
  [ThiI sulfur-carrier protein]-S-sulfanyl-L-cysteine + a uridine in tRNA + 2 reduced [2Fe-2S]-[ferredoxin] + ATP + H(+) = [ThiI sulfur-carrier protein]-L-cysteine + a 4-thiouridine in tRNA + 2 oxidized [2Fe-2S]-[ferredoxin] + AMP + diphosphate [RHEA:24176]
  [ThiS sulfur-carrier protein]-C-terminal Gly-Gly-AMP + S-sulfanyl-L-cysteinyl-[cysteine desulfurase] + AH2 = [ThiS sulfur-carrier protein]-C-terminal-Gly-aminoethanethioate + L-cysteinyl-[cysteine desulfurase] + A + AMP + 2 H(+) [RHEA:43340]
  Location: Cytoplasm
  Evidence for the pathway: by sequence model
